Organism: Homo sapiens

Regulation collected from pathway and interaction resources:
Small molecules without a cited paper, each acts on [this gene product]: 126941, 4212, 42890 [CancerDrugsDB]
Binding partners, no direction known: DNMT3A [HINT, Lit-BM-17; PMID 22086334]

Intercellular roles and location: intracellular

Target: MPHOSPH8
Identifier: Q99549
Protein name: M-phase phosphoprotein 8